MNXR203168: reaction in the MetaNetX namespace

Reaction: AH2 + (1S)-1,7-diacetoxy-luvungin A + H2O = (1R,2R,3S,8R,10R,11R,15S,16S)-3-(acetyloxy)-15-[(4R)-4-[(2S)-3,3-dimethyloxiran-2-yl]-1,4-dihydroxybutan-2-yl]-2,7,7,11,16-pentamethyl-5-oxo-6-oxatetracyclo[9.7.0.0(2,8).0(12,16)]octadec-12-en-10-yl acetate + acetate + A
Not balanced or not checked.

The same reaction in each source database:
- Rhea 80339: (1S)-1,7-diacetoxy-luvungin A + AH2 + H2O = (1R,2R,3S,8R,10R,11R,15S,16S)-3-(acetyloxy)-15-[(4R)-4-[(2S)-3,3-dimethyloxiran-2-yl]-1,4-dihydroxybutan-2-yl]-2,7,7,11,16-pentamethyl-5-oxo-6-oxatetracyclo[9.7.0.0(2,8).0(12,16)]octadec-12-en-10-yl acetate + acetate + A + H(+)
